Interleukins
Organism: Homo sapiens
Source: Raredon 2019

Ligand -> receptor pairs (+ joins subunits):
- IL10 -> IL10RA
- IL10 -> IL10RB
- IL18 -> IL18R1
- IL18 -> IL1RAPL1
- IL1A -> IL1R1
- IL1A -> IL1R2
- IL1B -> IL1R1
- IL1B -> IL1RAP
- IL1RN -> IL1R1
- IL1RN -> IL1R2
- IL6 -> IL6R
- IL6 -> IL6ST
- LIF -> LIFR
- OSM -> IL6ST
- OSM -> LIFR
- OSM -> OSMR

Ligand-side genes: IL10 (Interleukin-10); IL18 (Interleukin-18); IL1A (Interleukin-1 alpha); IL1B (Interleukin-1 beta); IL1RN (Interleukin-1 receptor antagonist protein); IL6 (Interleukin-6); LIF (Leukemia inhibitory factor); OSM (Oncostatin-M)
Receptor genes: IL10RA (Interleukin-10 receptor subunit alpha); IL10RB (Interleukin-10 receptor subunit beta); IL18R1 (Interleukin-18 receptor 1); IL1R1 (Interleukin-1 receptor type 1); IL1R2 (Interleukin-1 receptor type 2); IL1RAP (Interleukin-1 receptor accessory protein); IL1RAPL1 (Interleukin-1 receptor accessory protein-like 1); IL6R (Interleukin-6 receptor subunit alpha); IL6ST (Interleukin-6 receptor subunit beta); LIFR (Leukemia inhibitory factor receptor); OSMR (Oncostatin-M-specific receptor subunit beta)